Caption: Differentiation of Th17 cells and inducible TREG cells. Naive T cells express low levels of FOXP3 and ROR-γt on stimulation in the presence of TGF-β, presumably maintaining the potential to develop into either Th17 or TREG cells. Microenvironments with high levels of TGF-β, IL-2 and retinoic acid favour FOXP3-expressing TREG cells, whereas a low concentration of TGF-β with high levels of IL-6, IL-21 and IL-23 promotes Th17 cells. IL-2, IL-6, retinoic acid and IL-23 have opposing effects on Th17 compared with TREG cells. STAT3 has crucial roles at the initial programming (by IL-6), as well as at the autocrine positive-feedback stage (by IL-21) of the Th17 pathway. Ag, antigen; DC, dendritic cell; FOXP3, forkhead box P3 transcription factor; IFN-γ, interferon-γ; IL-2, interleukin-2; iTREG, inducible regulatory T cells; ROR-γt, retinoic acid-related orphan receptor-γt; STAT3, signal transducer and activator of transcription 3; TGF-β, transforming growth factor-β; Th17, T-helper 17; TREG, regulatory T cells.
Paper: Lymphocytes in action. Symposium on Lymphocyte Activation and Signalling. Woong-Kyung Suh, et al. EMBO Rep. 2008 Sep;9(9):841-846. PMC2529354, Figure 1
Pathway figure: Differentiation of Th17 cells and inducible TREG cells
